Equation: spermidine + acetyl-CoA = N(8)-acetylspermidine + CoA + H(+)
Left side:
- spermidine [spermidine(3+)]: CHEBI:57834; formula C7H22N3, charge 3; SMILES [NH3+]CCCC[NH2+]CCC[NH3+]
- acetyl-CoA [acetyl-CoA(4−)]: CHEBI:57288; formula C23H34N7O17P3S, charge -4; SMILES CC(=O)SCCNC(=O)CCNC(=O)[C@H](O)C(C)(C)COP(=O)([O-])OP(=O)([O-])OC[C@H]1O[C@@H](n2cnc3c(N)ncnc32)[C@H](O)[C@@H]1OP(=O)([O-])[O-]
Right side:
- N(8)-acetylspermidine [N8-acetylspermidinium(2+)]: CHEBI:58535; formula C9H23N3O, charge 2; SMILES CC(=O)NCCCC[NH2+]CCC[NH3+]
- CoA [coenzyme A(4−)]: CHEBI:57287; formula C21H32N7O16P3S, charge -4; SMILES CC(C)(COP(=O)([O-])OP(=O)([O-])OC[C@H]1O[C@@H](n2cnc3c(N)ncnc32)[C@H](O)[C@@H]1OP(=O)([O-])[O-])[C@@H](O)C(=O)NCCC(=O)NCCS
- H(+) [hydron]: CHEBI:15378; formula H, charge 1; SMILES [H+]
Reaction SMILES (left to right): [NH3+]CCCC[NH2+]CCC[NH3+].CC(=O)SCCNC(=O)CCNC(=O)[C@H](O)C(C)(C)COP(=O)([O-])OP(=O)([O-])OC[C@H]1O[C@@H](N2C=NC3=C2N=CN=C3N)[C@H](O)[C@@H]1OP(=O)([O-])[O-]>>CC(=O)NCCCC[NH2+]CCC[NH3+].CC(C)(COP(=O)([O-])OP(=O)([O-])OC[C@H]1O[C@@H](N2C=NC3=C2N=CN=C3N)[C@H](O)[C@@H]1OP(=O)([O-])[O-])[C@@H](O)C(=O)NCCC(=O)NCCS.[H+]
Status: approved, chemically balanced.
Specific form of: an alkane-alpha,omega-diamine + acetyl-CoA = an N-acetylalkane-alpha,omega-diamine + CoA + H(+) (RHEA:11116)

Enzymes curated in Swiss-Prot (8 proteins, 8 organisms):
- Escherichia coli (strain K12): speG (P0A951; experimental; PMID:7052085, PMID:8077207, PMID:33826189)
- Homo sapiens (Human): KAT2B (Q92831; physiological direction left-to-right; experimental; PMID:27389534)
- Paramecium bursaria Chlorella virus 1 (PBCV-1): A654L (O41136; physiological direction left-to-right; experimental; PMID:22277659)
- Vibrio cholerae serotype O1 (strain ATCC 39315 / El Tor Inaba N16961): speG (Q9KL03; experimental; PMID:25623305)
- Danio rerio (Zebrafish) (Brachydanio rerio): kat2b (Q1LUC3; physiological direction left-to-right; by similarity)
- Escherichia coli O157:H7: speG (P0A952; by similarity)
- Mus musculus (Mouse): Kat2b (Q9JHD1; physiological direction left-to-right; by similarity)
- Wigglesworthia glossinidia brevipalpis: speG (P0DKR8; by similarity)

Literature: PMID:8077207, PMID:10359661, PMID:22277659, PMID:27389534

Enzyme classification: EC 2.3.1.57, diamine N-acetyltransferase
Gene Ontology function: GO:0004145 diamine N-acetyltransferase activity
Cross-references: EcoCyc RXN0-7165; MetaCyc RXN0-7165
Rhea entry RHEA:28270.
